A tailoring enzyme of natural product biosynthesis.

Cofactors: Mg
Catalyzes two rounds of prenylation on the guanidine moiety of Argicyclamide C to yield Argicyclamide A

Reaction 1: prenylation. N-prenylation on guanidine moiety of arginine residue of Argicyclamide C
  CC[C@H](C)[C@@H]1NC(=O)[C@H](Cc2ccccc2)NC(=O)[C@H](C(C)C)NC(=O)[C@H](CCCNC(=N)N)NC(=O)[C@@H]2CCCN2C(=O)[C@@H]2CCCN2C(=O)[C@H](CC(C)C)NC(=O)[C@H](C(C)C)NC1=O => CC[C@H](C)[C@@H]1NC(=O)[C@H](Cc2ccccc2)NC(=O)[C@H](C(C)C)NC(=O)[C@H](CCCNC(=N)NCC=C(C)C)NC(=O)[C@@H]2CCCN2C(=O)[C@@H]2CCCN2C(=O)[C@H](CC(C)C)NC(=O)[C@H](C(C)C)NC1=O
  reaction SMARTS: [#6:1]-[#6:2]-[#6@@:3](-[#6@:5]1\[#6:36](-[#7:38]/[#6@@:39](-[#6:64](-[#6:66])-[#6:65])-[#6:40](-[#7:42]\[#6@:43](-[#6:48](-[#7:50]2-[#6@:54](/[#6:55](-[#7:57]3-[#6@:61](/[#6:62](-[#7:25]\[#6@@:24](-[#6:26]-[#6:27]-[#6:28]-[#7:29]-[#6:30](-[#7:32])=[#7:31])-[#6:22](=[#8:23])-[#7:21]-[#6@@:20](-[#6:33](-[#6:35])-[#6:34])\[#6:18](=[#8:19])-[#7:17]-[#6@@:9](-[#6:10]-[#6:11]4:[#6:16]:[#6:15]:[#6:14]:[#6:13]:[#6:12]:4)\[#6:7](=[#8:8])-[#7:6]-1)=[#8:63])-[#6:60]-[#6:59]-[#6:58]-3)=[#8:56])-[#6:53]-[#6:52]-[#6:51]-2)=[#8:49])-[#6:44]-[#6:45](-[#6:47])-[#6:46])=[#8:41])=[#8:37])\[#6:4]>>[#6:1]-[#6:2]-[#6@@:3](-[#6@:5]1\[#6:36](-[#7:38]/[#6@@:39](-[#6:64](-[#6:65])-[#6:66])-[#6:40](-[#7:42]\[#6@:43](-[#6:48](-[#7:50]2-[#6@:54](/[#6:55](-[#7:57]3-[#6@:61](/[#6:62](-[#7:25]\[#6@@:24](-[#6:26]-[#6:27]-[#6:28]-[#7:29]-[#6:30](-[#7:32]-[#6]-[#6]=[#6](-[#6])-[#6])=[#7:31])-[#6:22](=[#8:23])-[#7:21]-[#6@@:20](-[#6:33](-[#6:34])-[#6:35])\[#6:18](=[#8:19])-[#7:17]-[#6@@:9](-[#6:10]-[#6:11]4:[#6:12]:[#6:13]:[#6:14]:[#6:15]:[#6:16]:4)\[#6:7](=[#8:8])-[#7:6]-1)=[#8:63])-[#6:60]-[#6:59]-[#6:58]-3)=[#8:56])-[#6:53]-[#6:52]-[#6:51]-2)=[#8:49])-[#6:44]-[#6:45](-[#6:46])-[#6:47])=[#8:41])=[#8:37])\[#6:4]
  evidence: Heterologous expression, In vitro assay; doi:10.1021/jacs.1c05732
Reaction 2: prenylation. N-prenylation on guanidine moiety of arginine residue of Argicyclamide C
  CC[C@H](C)[C@@H]1NC(=O)[C@H](Cc2ccccc2)NC(=O)[C@H](C(C)C)NC(=O)[C@H](CCCNC(=N)NCC=C(C)C)NC(=O)[C@@H]2CCCN2C(=O)[C@@H]2CCCN2C(=O)[C@H](CC(C)C)NC(=O)[C@H](C(C)C)NC1=O => CC[C@H](C)[C@@H]1NC(=O)[C@H](Cc2ccccc2)NC(=O)[C@H](C(C)C)NC(=O)[C@H](CCCNC(=NCC=C(C)C)NCC=C(C)C)NC(=O)[C@@H]2CCCN2C(=O)[C@@H]2CCCN2C(=O)[C@H](CC(C)C)NC(=O)[C@H](C(C)C)NC1=O
  reaction SMARTS: [#6:1]-[#6:2]-[#6@@:3](-[#6@:5]1\[#6:36](-[#7:38]/[#6@@:39](-[#6:64](-[#6:65])-[#6:66])-[#6:40](-[#7:42]\[#6@:43](-[#6:48](-[#7:50]2-[#6@:54](/[#6:55](-[#7:57]3-[#6@:61](/[#6:62](-[#7:25]\[#6@@:24](-[#6:26]-[#6:27]-[#6:28]-[#7:29]-[#6:30](-[#7:32]-[#6:99]-[#6:98]=[#6:97](-[#6:96])-[#6:95])=[#7:31])-[#6:22](=[#8:23])-[#7:21]-[#6@@:20](-[#6:33](-[#6:34])-[#6:35])\[#6:18](=[#8:19])-[#7:17]-[#6@@:9](-[#6:10]-[#6:11]4:[#6:12]:[#6:13]:[#6:14]:[#6:15]:[#6:16]:4)\[#6:7](=[#8:8])-[#7:6]-1)=[#8:63])-[#6:60]-[#6:59]-[#6:58]-3)=[#8:56])-[#6:53]-[#6:52]-[#6:51]-2)=[#8:49])-[#6:44]-[#6:45](-[#6:46])-[#6:47])=[#8:41])=[#8:37])\[#6:4]>>[#6:1]-[#6:2]-[#6@@:3](-[#6@:5]1\[#6:36](-[#7:38]/[#6@@:39](-[#6:64](-[#6:65])-[#6:66])-[#6:40](-[#7:42]\[#6@:43](-[#6:48](-[#7:50]2-[#6@:54](/[#6:55](-[#7:57]3-[#6@:61](/[#6:62](-[#7:25]\[#6@@:24](-[#6:26]-[#6:27]-[#6:28]-[#7:29]-[#6:30](-[#7:32]-[#6:99]-[#6:98]=[#6:97](-[#6:96])-[#6:95])=[#7:31]-[#6]-[#6]=[#6](-[#6])-[#6])-[#6:22](=[#8:23])-[#7:21]-[#6@@:20](-[#6:33](-[#6:34])-[#6:35])\[#6:18](=[#8:19])-[#7:17]-[#6@@:9](-[#6:10]-[#6:11]4:[#6:12]:[#6:13]:[#6:14]:[#6:15]:[#6:16]:4)\[#6:7](=[#8:8])-[#7:6]-1)=[#8:63])-[#6:60]-[#6:59]-[#6:58]-3)=[#8:56])-[#6:53]-[#6:52]-[#6:51]-2)=[#8:49])-[#6:44]-[#6:45](-[#6:46])-[#6:47])=[#8:41])=[#8:37])\[#6:4]
  evidence: Heterologous expression, In vitro assay; doi:10.1021/jacs.1c05732

References: doi:10.1021/jacs.1c05732

The enzyme is AgcF, Guanidine prenyltransferase (MITE MITE0000223; uniprot UPI001AF07BD7, genpept BCR82584.1).